sinapate ester biosynthesis (MetaCyc pathway; reactions matched in BKMS-react)

- sinapoylglucose-malate O-sinapoyltransferase (EC 2.3.1.92) [Arabidopsis thaliana SCPL8]: 1-O-sinapoyl-beta-D-glucose + (S)-malate = D-glucose + sinapoyl-(S)-malate
   note: natural substrates
   ids: KEGG R03323; MetaCyc 2.3.1.92-RXN; BRENDA BR44095
- alcohol O-cinnamoyltransferase (EC 2.3.1.152); sinapate 1-glucosyltransferase (EC 2.4.1.120) [Arabidopsis thaliana UGT84A1, UGT84A2, UGT84A3, UGT84A4]; hydroxycinnamate 4-beta-glucosyltransferase (EC 2.4.1.126) [Arabidopsis thaliana UGT72E2, UGT72E3]; gallate 1-beta-glucosyltransferase (EC 2.4.1.136); cinnamate beta-D-glucosyltransferase (EC 2.4.1.177) [Arabidopsis thaliana UGT84A1, UGT84A3, UGT84A4]; flavone 7-O-beta-glucosyltransferase (EC 2.4.1.81): UDP-alpha-D-glucose + sinapate = UDP + 1-O-sinapoyl-beta-D-glucose
   note: ec 2.4.1.120 forms only glucose esters   ec 2.4.1.126 forms a mixture of glucose esters and 4-glucosides (see R08533); natural substrates
   ids: KEGG R02380; MetaCyc SINAPATE-1-GLUCOSYLTRANSFERASE-RXN; BRENDA BR44149
- sinapoylglucose-sinapoylglucose O-sinapoyltransferase (EC 2.3.1.103) [Arabidopsis thaliana SCPL13, SCPL8, SCPL9]; sinapoylglucose-malate O-sinapoyltransferase (EC 2.3.1.92) [Arabidopsis thaliana SCPL8]: 2 1-O-sinapoyl-beta-D-glucose = D-glucose + 1,2-bis-O-sinapoyl-beta-D-glucose
   note: natural substrates
   ids: KEGG R00063; MetaCyc 2.3.1.103-RXN; BRENDA BR43967
- sinapoylglucose-choline O-sinapoyltransferase (EC 2.3.1.91) [Arabidopsis thaliana SCPL19]: 1-O-sinapoyl-beta-D-glucose + choline = D-glucose + sinapoylcholine
   note: natural substrates
   ids: KEGG R03075; MetaCyc 2.3.1.91-RXN; BRENDA BR44094,BS375549
- sinapine esterase (EC 3.1.1.49): sinapoylcholine + H2O = sinapate + choline
   note: natural substrates
   ids: KEGG R02381; MetaCyc SINAPINE-ESTERASE-RXN; BRENDA BR10667
Gene names in square brackets are Swiss-Prot proteins with that EC number.